Causal activity model. Organism: Homo sapiens.

1. GDP binding, enabled by RRAGC [PMID 31601708, PMID 31601764]
   occurs in: lysosomal membrane [PMID 31601708]
   part of: positive regulation of TORC1 signaling (part of cellular response to nutrient levels) [PMID 31601708]
   directly positively regulates (+) step 7 (RRAGA protein-membrane adaptor activity) [PMID 31601708, PMID 31601764]; step 6 (RRAGC protein-membrane adaptor activity) [PMID 31601708, PMID 31601764]
2. molecular function inhibitor activity, enabled by PSENEN [GO_REF:0000024]
   input: ATP6AP1 [GO_REF:0000024]
   part of: cellular response to glucose starvation (part of negative regulation of TORC1 signaling) [GO_REF:0000024]
   small-molecule activator (+): metformin
   directly negatively regulates (-) step 3 (lysosomal proton-transporting V-type ATPase complex guanyl nucleotide exchange factor activator activity) [GO_REF:0000024]
3. guanyl nucleotide exchange factor activator activity, enabled by lysosomal proton-transporting V-type ATPase complex (made of ATP6AP1, ATP6V0C, ATP6V0D1, ATP6V1A, ATP6V1D) [PMID 22053050]
   occurs in: lysosomal membrane [PMID 22053050]
   part of: positive regulation of TORC1 signaling (part of cellular response to amino acid stimulus) [PMID 22053050]
   directly positively regulates (+) step 4 (Ragulator complex guanyl-nucleotide exchange factor activity) [PMID 22053050]
4. guanyl-nucleotide exchange factor activity, enabled by Ragulator complex (made of LAMTOR1, LAMTOR2, LAMTOR3, LAMTOR4, LAMTOR5) [PMID 22980980, PMID 29107538]
   input: RRAGA [PMID 22980980]
   occurs in: lysosomal membrane [PMID 29158492]
   part of: positive regulation of TORC1 signaling (part of cellular response to nutrient levels) [PMID 22980980]
   directly positively regulates (+) step 5 (RRAGA GTP binding) [PMID 22980980, PMID 29107538]
5. GTP binding, enabled by RRAGA [PMID 31601708, PMID 31601764]
   occurs in: lysosomal membrane [PMID 31601764]
   part of: positive regulation of TORC1 signaling (part of cellular response to nutrient levels) [PMID 31601708, PMID 31601764]
   directly positively regulates (+) step 7 (RRAGA protein-membrane adaptor activity) [PMID 31601708, PMID 31601764]; step 6 (RRAGC protein-membrane adaptor activity) [PMID 31601708, PMID 31601764]
6. protein-membrane adaptor activity, enabled by RRAGC [PMID 31601708]
   input: TORC1 complex [PMID 31601708]
   occurs in: lysosomal membrane [PMID 31601708]
   part of: protein localization to lysosome (part of positive regulation of TORC1 signaling (part of cellular response to nutrient levels)) [PMID 31601708]
   directly positively regulates (+) step 8 (RHEB protein serine/threonine kinase activator activity) [PMID 31601708]
7. protein-membrane adaptor activity, enabled by RRAGA [PMID 31601708]
   input: TORC1 complex [PMID 31601708]
   occurs in: lysosomal membrane [PMID 31601708]
   part of: protein localization to lysosome (part of positive regulation of TORC1 signaling (part of cellular response to nutrient levels)) [PMID 31601708]
   directly positively regulates (+) step 8 (RHEB protein serine/threonine kinase activator activity) [PMID 31601708]
8. protein serine/threonine kinase activator activity, enabled by RHEB [PMID 15854902, PMID 29236692]
   input: MTOR [PMID 15854902, PMID 29236692]
   occurs in: lysosomal membrane [PMID 24529379]
   part of: positive regulation of TORC1 signaling (part of cellular response to nutrient levels) [PMID 29236692]
   directly positively regulates (+) step 9 (MTOR protein serine/threonine kinase activity) [PMID 15854902, PMID 29236692]
9. protein serine/threonine kinase activity, enabled by MTOR [PMID 29750193]
   occurs in: lysosomal membrane [PMID 30956113]
   part of: TORC1 signaling (part of cellular response to nutrient levels) [PMID 29750193]

Gene products: ATP6AP1, ATP6V0C, ATP6V0D1, ATP6V1A, ATP6V1D, LAMTOR1, LAMTOR2, LAMTOR3, LAMTOR4, LAMTOR5, MTOR, PSENEN, RHEB, RRAGA, RRAGC

Model: PSENEN binds metformin in response to calorie restriction and inhibits the V-ATPase complex, inhibiting mTORC1 signaling (Human).